EC 4.3.1.1: aspartate ammonia-lyase (BRENDA) (part 3 of 3)
Reaction: L-aspartate = fumarate + NH3

Protein in Pseudomonas aeruginosa: aspA (Q9HTD7) [Patel 2017]
Substrates and products in Pseudomonas aeruginosa: fumarate + NH3 <=> L-aspartate [Patel 2017]; L-aspartate <=> fumarate + NH3 [Patel 2017]; L-phenylalanine <=> cinnamic acid + NH3 [Patel 2017]
Metals and ions in Pseudomonas aeruginosa: Mg2+ (the enzyme does not require metal ion for its activity. It is activated in the presence of metal ions. Mg2+ is the most effective) [Patel 2017]
Inhibitors (-) in Pseudomonas aeruginosa: Hg2+ [Patel 2017]
KM in Pseudomonas aeruginosa: 0.346 mM for L-aspartate (pH 8.0, 35°C) [Patel 2017]; 1.71 mM for L-phenylalanine (pH 8.0, 35°C) [Patel 2017]; 2000 mM for fumarate (pH 8.0, 35°C) [Patel 2017]
kcat in Pseudomonas aeruginosa: 4.908 s-1 for L-aspartate (pH 8.0, 35°C) [Patel 2017]; 8.002 s-1 for L-phenylalanine (pH 8., 35°C) [Patel 2017]; 13.64 s-1 for fumarate (pH 8.0, 35°C) [Patel 2017]
kcat/KM in Pseudomonas aeruginosa: 0.038 mM-1 s-1 for fumarate (pH 8.0, 35°C) [Patel 2017]; 4.65 mM-1 s-1 for L-phenylalanine (pH 8.0, 35°C) [Patel 2017]; 14.18 mM-1 s-1 for L-aspartate (pH 8.0, 35°C) [Patel 2017]
Specific activity in Pseudomonas aeruginosa: 5.42 µmol/min/mg (substrate: fumarate, pH 8.0, 35°C) [Patel 2017]; 31.21 µmol/min/mg (substrate: L-aspartate, pH 8.0, 35°C) [Patel 2017]; 38.35 µmol/min/mg (substrate: L-phenylalanine, pH 8.0, 35°C) [Patel 2017]
Subunits in Pseudomonas aeruginosa: x * 51000, recombinant His-tagged enzyme, SDS-PAGE [Patel 2017]
Molecular weight in Pseudomonas aeruginosa: 51000 Da (recombinant His-tagged enzyme, SDS-PAGE) [Patel 2017]
pH optimum in Pseudomonas aeruginosa: 8 (deamination reaction) [Patel 2017]
pH range in Pseudomonas aeruginosa: 5-8 (pH 5.0: about 80% of maximal activity, pH 8.0: maximal activity, pH 9.0: about 25% of maximal activity, deamination reaction) [Patel 2017]
Temperature optimum in Pseudomonas aeruginosa: 35 °C (deamination reaction) [Patel 2017]
Temperature range in Pseudomonas aeruginosa: 15-40 °C (15°C: about 80% of maximal activity, 30°C: about 40% of maximal activity, 35: maximal activity, 40°C: about 90% of maximal activity, 50°C: about 30% of maximal activity) [Patel 2017]
Thermal stability in Pseudomonas aeruginosa: 35 °C (the enzyme retains 56% activity after 7 days of incubation) [Patel 2017]
Cloning in Pseudomonas aeruginosa: expression in Escherichia coli BL21 [Patel 2017]
Application in Pseudomonas aeruginosa: synthesis (bioproduction of L-aspartic acid and cinnamic acid. From an initial concentration of 1000 mM of fumarate and 30 mM of L-phenylalanine, the enzyme converts 0.395 mM L-aspartic acid and 3.47 mM cinnamic acid, respectively) [Patel 2017]
Names used in Pseudomonas aeruginosa: L-aspartate ammonia lyase [Patel 2017]

Protein in Campylobacter jejuni: aspA (Q0PC50) (Cj0087; zoonotic pathogen, a number of avian species are reservoirs for this organism) [Morris 2008]
Natural substrates and products in Campylobacter jejuni: L-aspartate -> fumarate + NH3 [Morris 2008]; aspartate enhances oxygen-limited strain growth via fumarate respiration in an aspA-dependent manner [Morris 2008]; both wild-type and AspA mutant Campylobacter jejuni strains show similar fumarate-dependent growth [Morris 2008]
Metals and ions in Campylobacter jejuni: Mg2+ (aspartase activity is stimulated about 2fold by inclusion of 6 mM magnesium chloride in the assay) [Morris 2008]
Inhibitors (-) in Campylobacter jejuni: KCl (aspartase activity is severely inhibited by potassium chloride) [Morris 2008]; enzyme is upregulated by oxygen limitation [Morris 2008]
KM in Campylobacter jejuni: 10 mM for L-aspartate (pH 6.5, recombinant produced and purified AspA enzyme) [Morris 2008]; 12.8 mM for L-aspartate (pH 7.0, recombinant produced and purified AspA enzyme) [Morris 2008]; 38.2 mM for L-aspartate (pH 8.0, recombinant produced and purified AspA enzyme) [Morris 2008]
Specific activity in Campylobacter jejuni: AspA has a role in the persistence of Campylobacter jejuni in the avian intestine [Morris 2008]; aspA mutant strain is totally deficient in aspartase enzyme activity, whereas in the wild-type enzyme, an extremely high specific activity is present in stationary-phase cell-free extracts (more than 2 mmol fumarate are produced per min per mg protein) [Morris 2008]; 0.23 µmol/min/mg (strain 81-176 aspA mutant) [Morris 2008]; 2.06 µmol/min/mg (wild-type aspartase activity, spectrophotometric assay in cell-free extracts from cells grown to early stationary phase in BHI-FCS medium) [Morris 2008]; 93.7 µmol/min/mg (at pH 6.5, recombinant produced and purified AspA enzyme) [Morris 2008]; 119.7 µmol/min/mg (at pH 7.0, recombinant produced and purified AspA enzyme) [Morris 2008]; 191 µmol/min/mg (at pH 8.0, recombinant produced and purified AspA enzyme) [Morris 2008]
Source tissue in Campylobacter jejuni: cell culture (strain NCTC 11168) [Morris 2008]
pH optimum in Campylobacter jejuni: 8 [Morris 2008]
Temperature optimum in Campylobacter jejuni: 37 °C (assay at) [Morris 2008]
Oxidation stability in Campylobacter jejuni: over 24 h of microaerobic batch growth, the AspA specific enzyme activity increases 10fold and the relative abundance of the protein increases over 13fold. After transferring initially microaerobic cultures to oxygenlimiting conditions in the absence of an added electron acceptor, there is an immediate cessation of growth but an approximately 3fold rise in AspA specific activity up to 24 h correlated with a smaller increase in the abundance of the protein. [Morris 2008]
Cloning in Campylobacter jejuni: An aspartase mutant 81-176 unable to utilize any amino acid except serine (defective in microaerobic growth on multiple amino acids) and an aspA sdaA double-mutant (also lacking serine dehydratase) is cloned. The aspA gene is cloned into the pET101 expression vector and overexpressed in Escherichia coli BL21 [Morris 2008]
Purification in Campylobacter jejuni: After overexpression of the aspA gene in Escherichia coli BL21, the gene product is purified to homogeneity by ion-exchange and hydrophobic interaction chromatography [Morris 2008]
Names used in Campylobacter jejuni: ASPA [Morris 2008]; aspartase [Morris 2008]; aspartate:ammonia lyase (reverse reaction) [Morris 2008]; Cj0087 [Morris 2008]

Protein in Pseudomonas fluorescens: IFO 3081 [Takagi 1984, Tokushige 1985]; studied in [Takagi 1986a, Takagi 1986b, Woods 1988, Paulsen 1994, Yoon 1998, Kawata 1999, Viola 2000]
Natural substrates and products in Pseudomonas fluorescens: L-aspartate ammonia-lyase and fumarate hydratase share extensive sequence homology [Takagi 1986a]
Substrates and products in Pseudomonas fluorescens: L-aspartate -> fumarate + NH3 (r) [Takagi 1984, Tokushige 1985, Takagi 1986b, Woods 1988, Paulsen 1994, Yoon 1998, Kawata 1999]; L-aspartate -> fumarate + NH3 (natural substrate) [Takagi 1984, Tokushige 1985, Takagi 1986a, Takagi 1986b, Woods 1988, Paulsen 1994, Yoon 1998, Kawata 1999]
KM in Pseudomonas fluorescens: 2.4 mM for L-aspartate (in the presence of 3 mM MgCl2, pH 9.0) [Tokushige 1985]; 2.3 mM for L-aspartate (30°C) [Kawata 1999]
Specific activity in Pseudomonas fluorescens: 229 µmol/min/mg [Takagi 1984, Tokushige 1985]; 214 µmol/min/mg (30°C) [Kawata 1999]
Subunits in Pseudomonas fluorescens: tetramer (4 * 48500, SDS-PAGE) [Takagi 1984]; tetramer (4 * 50000, SDS-PAGE) [Takagi 1986b]; tetramer (4 * 50859, calculation from sequence of amino acid) [Takagi 1986b]; tetramer [Yoon 1998, Kawata 1999]; homotetramer (4 * 52000, overview) [Viola 2000]
Molecular weight in Pseudomonas fluorescens: 48500 Da (4 * 48500, SDS-PAGE) [Takagi 1984]; 173000 Da (sedimentation equilibrium analysis) [Takagi 1984, Tokushige 1985, Yoon 1998]; 50000 Da (4 * 50000, SDS-PAGE) [Takagi 1986b]; 50859 Da (4 * 50859, calculation from sequence of amino acid) [Takagi 1986b]; 52000 Da (4 * 52000, overview) [Viola 2000]
Renaturation in Pseudomonas fluorescens: denaturation by addition of high concentrations of guanidine-HCl leads to reversible dissociation and reassembly of the tetrameric structure [Viola 2000]

Protein in Yersinia enterocolitica: studied in [Bearden 2009]; strains Winblad, WA, E705 [Bearden 2010]
Natural substrates and products in Yersinia enterocolitica: L-aspartate -> fumarate + NH3 [Bearden 2009]
Metals and ions in Yersinia enterocolitica: Mg2+ (included in assay medium) [Bearden 2009]
Specific activity in Yersinia enterocolitica: 0.202 µmol/min/mg (strain WA) [Bearden 2009]; 0.202 µmol/min/mg (strain Windblad) [Bearden 2009]; 0.207 µmol/min/mg (strain E705) [Bearden 2009]; 0.202 - 0.207 micromol/min/mg in cell-free extracts, value depends on the strain [Bearden 2010]
Source tissue in Yersinia enterocolitica: cell culture [Bearden 2009]
pH optimum in Yersinia enterocolitica: 7 (assay at) [Bearden 2009]
Names used in Yersinia enterocolitica: ASPA [Bearden 2009]; aspartase [Bearden 2009]; aspartate ammonia-lyase [Bearden 2009]; aspartase (Val in in position 363) [Bearden 2010]

Protein in Ligilactobacillus murinus: CNRZ 313 [Rollan 1985]
Natural substrates and products in Ligilactobacillus murinus: one of the enzymes of the aspartate metabolism in lactic acid bacteria [Rollan 1985]
Substrates and products in Ligilactobacillus murinus: L-aspartate -> fumarate + NH3 (r) [Rollan 1985]; L-aspartate -> fumarate + NH3 (natural substrate) [Rollan 1985]
Inhibitors (-) in Ligilactobacillus murinus: HgCl2 (1 mM, 89.5% inhibition) [Rollan 1985]; NaCN (1 mM, 42% inhibition) [Rollan 1985]
KM in Ligilactobacillus murinus: 37 mM for L-aspartate (pH 7.5) [Rollan 1985]; 90 mM for L-aspartate (pH 7.0) [Rollan 1985]
Temperature optimum in Ligilactobacillus murinus: 32 °C [Rollan 1985]
Thermal stability in Ligilactobacillus murinus: 50 °C (37% loss of activity after 5 min) [Rollan 1985]; 55 °C (85% loss of activity after 5 min) [Rollan 1985]
Storage in Ligilactobacillus murinus: -70°C, stable for 1 month without addition of salts or glycerol [Rollan 1985]; 4°C, loss of activity after 1 month independently of the presence of glycerol or MgCl2 [Rollan 1985]

Protein in Propionibacterium freudenreichii subsp. shermanii: NCDO 566, ATCC 9614, MNS, DRI, KFA [Crow 1987]
Natural substrates and products in Propionibacterium freudenreichii subsp. shermanii: key enzyme involved in the metabolism of aspartate [Crow 1987]
Substrates and products in Propionibacterium freudenreichii subsp. shermanii: L-aspartate -> fumarate + NH3 (natural substrate) [Crow 1987]
Inhibitors (-) in Propionibacterium freudenreichii subsp. shermanii: fumarate (50% inhibition at a concentration of 0.2 to 0.6 mM, pH 6.2, 50% inhibition at a concentration of 1.1 to 2.5 mM, pH 7.5) [Crow 1987]; KCl [Crow 1987]; MgCl2 (inhibitor at high concentrations (above 10 mM)) [Crow 1987]; Na+ [Crow 1987]; pyruvate [Crow 1987]
Ki in Propionibacterium freudenreichii subsp. shermanii: 0.2-0.6 mM for fumarate [Crow 1987]; 1.1-0.6 mM for fumarate (pH 7.5) [Crow 1987]
KM in Propionibacterium freudenreichii subsp. shermanii: 9.1 mM for L-aspartate (100 mM Bis-Tris-propane hydrochloride buffer, pH 6.2) [Crow 1987]
Molecular weight in Propionibacterium freudenreichii subsp. shermanii: 190000 Da (gel filtration) [Crow 1987]
Purification in Propionibacterium freudenreichii subsp. shermanii: partial [Crow 1987]

Protein in Haemophilus influenzae: studied in [Sjstrm 1997, Viola 2000]
Natural substrates and products in Haemophilus influenzae: plasminogen binding protein [Sjstrm 1997]
Substrates and products in Haemophilus influenzae: L-aspartate -> fumarate + NH3 (natural substrate) [Sjstrm 1997]
Specific activity in Haemophilus influenzae: 20.5 µmol/min/mg [Sjstrm 1997]
Subunits in Haemophilus influenzae: tetramer (4 * 55000, SDS-PAGE) [Sjstrm 1997]; tetramer (4 * 51218, calculation from sequence of amino acid) [Sjstrm 1997]
Molecular weight in Haemophilus influenzae: 51218 Da (4 * 51218, calculation from sequence of amino acid) [Sjstrm 1997]; 55000 Da (4 * 55000, SDS-PAGE) [Sjstrm 1997]
Temperature optimum in Haemophilus influenzae: 30 °C (assay at) [Sjstrm 1997]
Application in Haemophilus influenzae: medicine (involvement of enzyme in blood clotting and activation of plasminogen, overview) [Viola 2000]

Protein in Bacterium cadaveris: ATCC 9760 [Hanson 1972]; studied in [Rollan 1985]
Substrates and products in Bacterium cadaveris: fumarate + hydroxylamine -> ? [Hanson 1972]; L-aspartate -> fumarate + NH3 (natural substrate) [Hanson 1972, Rollan 1985]
KM in Bacterium cadaveris: 1.5 mM for L-aspartate (Tris buffer, pH 7.0) [Rollan 1985]; 20 mM for L-aspartate (phosphate buffer, pH 7.0) [Rollan 1985]; 30 mM for L-aspartate (phosphate buffer, pH 6.8) [Rollan 1985]
Molecular weight in Bacterium cadaveris: 180000 Da (sucrose density gradient centrifugation) [Hanson 1972]
Stability in Bacterium cadaveris: irreversible inactivation during prolonged centrifugation [Hanson 1972]

Protein in Bacillus sp. (in: Bacteria) YM55-1: YM55-1 [Kawata 1999, Fujii 2003]; aspB (Q9LCC6) (EMBL; YM55-1) [Kawata 2000]; aspB (Q9LCC6) [Fibriansah 2011, Cardenas-Fernandez 2012, Zhang 2014]
Natural substrates and products in Bacillus sp. (in: Bacteria) YM55-1: important role in the bacterial nitrogen metabolism [Kawata 1999]
Substrates and products in Bacillus sp. (in: Bacteria) YM55-1: L-aspartate -> fumarate + NH3 [Kawata 1999, Fibriansah 2011]; L-aspartate -> fumarate + NH3 (r) [Kawata 1999]; L-aspartate -> fumarate + NH3 (natural substrate) [Kawata 1999]; fumarate + NH3 -> L-aspartate [Cardenas-Fernandez 2012]

Protein in Klebsiella aerogenes: studied in [Rollan 1985, Crow 1987]
Substrates and products in Klebsiella aerogenes: L-aspartate -> fumarate + NH3 (r) [Rollan 1985]; L-aspartate -> fumarate + NH3 (natural substrate) [Rollan 1985, Crow 1987]
pH optimum in Klebsiella aerogenes: 8.5 [Crow 1987]
Storage in Klebsiella aerogenes: enzyme activity can be maintained by freezing up to 6 months in the ammonium sulfate precipitate [Rollan 1985]

Protein in Anas platyrhynchos / Frog / Gallus gallus / shark: studied in [Hanson 1972]
Substrates and products in Anas platyrhynchos / Frog / Gallus gallus / shark: L-aspartate -> fumarate + NH3 (r) [Hanson 1972]; L-aspartate -> fumarate + NH3 (natural substrate) [Hanson 1972]
Source tissue in Anas platyrhynchos / Frog / Gallus gallus / shark: liver [Hanson 1972]

Protein in Ligilactobacillus murinus CNRZ 313: CNRZ 313 [Rollan 1985]
Natural substrates and products in Ligilactobacillus murinus CNRZ 313: one of the enzymes of the aspartate metabolism in lactic acid bacteria [Rollan 1985]
Substrates and products in Ligilactobacillus murinus CNRZ 313: L-aspartate -> fumarate + NH3 (r) [Rollan 1985]; L-aspartate -> fumarate + NH3 (natural substrate) [Rollan 1985]

Protein in Cytophaga sp. KUC-1: KUC-1 [Kazuoka 2003]
Substrates and products in Cytophaga sp. KUC-1: fumarate + hydroxylamine -> L-aspartate (at 64% the rate of NH3) [Kazuoka 2003]; fumarate + NH3 -> L-aspartate [Kazuoka 2003]; L-aspartate <=> fumarate + NH3 [Kazuoka 2003]

Protein in [Brevibacterium] flavum: studied in [Yamagata 1994]
Substrates and products in [Brevibacterium] flavum: fumaric acid + NH3 -> L-aspartic acid [Yamagata 1994]
Temperature optimum in [Brevibacterium] flavum: 54 °C [Yamagata 1994]
Application in [Brevibacterium] flavum: synthesis (production of L-aspartic acid, which is used as a precursor for the synthesis of the low calorie synthetic sweetener aspartame) [Yamagata 1994]

Protein in Escherichia coli MG1655: aspA (P0AC38) [Xu 2015]
Natural substrates and products in Escherichia coli MG1655: fumarate + NH3 <=> L-aspartate (important enzyme in production of L-aspartate) [Xu 2015]
Substrates and products in Escherichia coli MG1655: fumarate + NH3 <=> L-aspartate [Xu 2015]; L-aspartate <=> fumarate + NH3 [Xu 2015]

Protein in Serratia marcescens: studied in [Woods 1986, Sjstrm 1997]
Substrates and products in Serratia marcescens: L-aspartate -> fumarate + NH3 (r) [Woods 1986]; L-aspartate -> fumarate + NH3 (natural substrate) [Woods 1986, Sjstrm 1997]

Protein in Haemophilus influenzae HI-23459: studied in [Sjstrm 1997]
Natural substrates and products in Haemophilus influenzae HI-23459: plasminogen binding protein [Sjstrm 1997]
Substrates and products in Haemophilus influenzae HI-23459: L-aspartate -> fumarate + NH3 (natural substrate) [Sjstrm 1997]

Protein in Propionibacterium freudenreichii: ssp. freudenreichii; ssp. shermanii [Blasco 2011]
Application in Propionibacterium freudenreichii: analysis (scaled-down method for determination of aspartase activity in a 96-well microtitre plate) [Blasco 2011]; food industry (propionic acid bacteria isolates originating from cheese show a wide range of aspartase activity. Aspartase activity is strain-dependent and each strain must be tested separately in order to be able to choose the most suitable starter culture for cheese production.70% of the 100 isolates tested, show very low levels of aspartate activity) [Blasco 2011]

Protein in Bacillus subtilis: studied in [Sjstrm 1997]
Substrates and products in Bacillus subtilis: L-aspartate -> fumarate + NH3 (natural substrate) [Sjstrm 1997]

Protein in Escherichia coli J2: plasmid carrying the L-aspartase gene [Gou 2004]
Substrates and products in Escherichia coli J2: L-aspartate -> fumarate + NH3 [Gou 2004]

Protein in Escherichia coli VKPM V-7188: studied in [Novikov 2015]

References:
[Hanson 1972] Hanson, K.R.; Havir, E.A. The enzymic elimination of ammonia (1972), The Enzymes, 3rd Ed. (Boyer, P. D. , ed. ), 7, 75-166.
[Takagi 1984] Takagi, J.S.; Fukunaga, R.; Tokushige, M.; Katsuki, H. Purification, crystallization, and molecular properties of aspartase from Pseudomonas fluorescens (1984), J. Biochem., 96, 545-552.
[Tokushige 1985] Tokushige, M. Aspartate ammonia-lyase (1985), Methods Enzymol., 113, 618-627.
[Rollan 1985] Rollan, G.C.; Manca de Nadra, M.C.; Pesce de Ruiz Holgado, A.A.; Oliver, G. Aspartate metabolism in Lactobacillus murinus CNRS 313. I. Aspartase (1985), J. Gen. Appl. Microbiol., 31, 403-409.
[Takagi 1986a] Takagi, J.S.; Tokushige, M.; Shimura, Y.; Kanehisa, M. L-Aspartate ammonia-lyase and fumarate hydratase share extensive sequence homology (1986), Biochem. Biophys. Res. Commun., 138, 568-572.
[Woods 1986] Woods, S.A.; Miles, J.S.; Roberts, R.E.; Guest, J.R. Structural and functional relationships between fumarase and aspartase (1986), Biochem. J., 237, 547-557.
[Takagi 1986b] Takagi, J.S.; Tokushige, M.; Shimura, Y. Cloning and nucleotide sequence of aspartase gene of Pseudomonas fluorescens (1986), J. Biochem., 100, 697-705.
[Crow 1987] Crow, V.L. Properties of alanine dehydrogenase and aspartase from Propionibacterium freudenreichii subsp. shermanii (1987), Appl. Environ. Microbiol., 53, 1885-1892.
[Woods 1988] Woods, S.A.; Miles, J.S.; Guest, J.R. Sequence homologies between argininosuccinase, aspartase and fumarase: A family of structurally-related enzymes (1988), FEMS Microbiol. Lett., 51, 181-186.
[Paulsen 1994] Paulsen, J.; Hustedt, H. Extractive purification of aspartase from Escherichia coli K12 (1994), Methods Enzymol., 228, 590-599.
[Sjstrm 1997] Sjstrm, I.; Grndahl, H.; Falk, G.; Kronvall, G.; Ullberg, M. Purification and characterization of a plasminogen-binding protein from Haemophilus influenzae. Sequence determination reveals identity with aspartase (1997), Biochim. Biophys. Acta, 1324, 182-190.
[Yoon 1998] Yoon, M-Y.; Park, J.H.; Choi, K.J.; Kim, J.M.; Kim, Y.O.; Park, J.B.; Kyung, J.B. Purification and characterization of aspartase from Hafnia alvei (1998), J. Biochem. Mol. Biol., 31, 345-349.
[Kawata 1999] Kawata, Y.; Tamura, K.; Yano, S.; Mizobata, T.; Nagai, J.; Esaki, N.; Soda, K.; Tokushige, M.; Yumoto, N. Purification and characterization of thermostable aspartase from Bacillus sp. YM55-1 (1999), Arch. Biochem. Biophys., 366, 40-46.
[Viola 2000] Viola, R.E. L-aspartase: new tricks from an old enzyme (2000), Adv. Enzymol. Relat. Areas Mol. Biol., 74, 295-341.
[Kawata 2000] Kawata, Y.; Tamura, K.; Kawamura, M.; Ikei, K.; Mizobata, T.; Nagai, J.; Fujita, M.; Yano, S.; Tokushige, M.; Yumoto, N. Cloning and over-expression of thermostable Bacillus sp. YM55-1 aspartase and site-directed mutagenesis for probing a catalytic residue (2000), Eur. J. Biochem., 267, 1847-1857.
[Kazuoka 2003] Kazuoka, T.; Masuda, Y.; Oikawa, T.; Soda, K. Thermostable aspartase from a marine psychrophile, Cytophaga sp. KUC-1: molecular characterization and primary structure (2003), J. Biochem., 133, 51-58.
[Fujii 2003] Fujii, T.; Sakai, H.; Kawata, Y.; Hata, Y. Crystal structure of thermostable aspartase from Bacillus sp. YM55-1: structure-based exploration of functional sites in the aspartase family (2003), J. Mol. Biol., 328, 635-654.
[Yamagata 1994] Yamagata, H.; Teresawa, M.; Yukawa, H. A novel industrial process for L-aspartic acid production using an ultrafiltration-membrane (1994), Catal. Today, 22, 621-627.
[Gou 2004] Gou, X.j.; Li, S.; Kong, X.d.; Liu, W.; Sun, Y.h.; Zhang, J. Directed evolution of L-aspartase by mobility of domains (2004), Chem. Res. Chin. Univ., 20, 50-54.
[Bearden 2009] Bearden, S.W.; Sexton, C.; Pare, J.; Fowler, J.M.; Arvidson, C.G.; Yerman, L.; Viola, R.E.; Brubaker, R.R. Attenuated enzootic (pestoides) isolates of Yersinia pestis express active aspartase (2009), Microbiology, 155, 198-209.
[Morris 2008] Morris, G.A.; Ikumapayi, U.N.; Antonio, M.; Howie, S.R.; Adegbola, R.A. A novel Campylobacter jejuni sequence type from a culture-negative patient in the Gambia (2008), Mol. Microbiol., 69, 77-93.
[Bearden 2010] Bearden, S.W.; Brubaker, R.R. Recent findings regarding maintenance of enzootic variants of Yersinia pestis in sylvatic reservoirs and their significance in the evolution of epidemic plague (2010), Vector Borne Zoonotic Dis., 10, 85-92.
[Fibriansah 2011] Fibriansah, G.; Veetil, V.P.; Poelarends, G.J.; Thunnissen, A.M. Structural basis for the catalytic mechanism of aspartate ammonia lyase (2011), Biochemistry, 50, 6053-6062.
[Blasco 2011] Blasco, L.; Kahala, M.; Tupasela, T.; Joutsjoki, V. Determination of aspartase activity in dairy Propionibacterium strains (2011), FEMS Microbiol. Lett., 321, 10-13.
[Cardenas-Fernandez 2012] Cardenas-Fernandez, M.; Lopez, C.; Alvaro, G.; Lopez-Santin, J. Immobilized L-aspartate ammonia-lyase from Bacillus sp. YM55-1 as biocatalyst for highly concentrated L-aspartate synthesis (2012), Bioprocess Biosyst. Eng., 35, 1437-1444.
[Zhang 2014] Zhang, J.; Liu, Y. A QM/MM study of the catalytic mechanism of aspartate ammonia lyase (2014), J. Mol. Graph. Model., 51, 113-119.
[Patel 2017] Patel, A.T.; Akhani, R.C.; Patel, M.J.; Dedania, S.R.; Patel, D.H. Bioproduction of L-aspartic acid and cinnamic Acid by L-aspartate ammonia lyase from Pseudomonas aeruginosa PAO1 (2017), Appl. Biochem. Biotechnol., 182, 792-803 .
[Novikov 2015] Novikov, A.; Derbikov, D.; Shaposhnikova, O.; Gubanova, T.; Kameneva, S.; Yanenko, A. The highly efficient expression of the aspartase gene (L-aspartate ammonia-lyase) in Escherichia coli cells (2015), Appl. Biochem. Microbiol., 51, 751-756 .
[Xu 2015] Xu, J.; Zhang, J.; Guo, Y.; Zhang, W. Genetically modifying aspartate aminotransferase and aspartate ammonia-lyase affects metabolite accumulation in L-lysine producing strain derived from Corynebacterium glutamicum ATCC13032 (2015), J. Mol. Catal. B, 113, 82-89 .